Gpr35
Organism: Mus musculus
Protein name: G protein-coupled receptor 35

Ligands in cell-cell communication lists:
- Cxcl17 (C-X-C motif chemokine 17): listed by CellTalkDB, LIANA mouse consensus; PMID 25411203
- Kynurenic acid: listed by MEBOCOST; metabolite receptor; PMID 22523636, 23123095, 30141532, 29414686, 16754668
- L-Tyrosine: listed by MEBOCOST; metabolite receptor; PMID 22523636
- Lgals3 (Galectin-3): listed by NicheNet v1; predicted